ssc-miR-205
Sus scrofa, miRTarBase

Content: experimentally tested microRNA to target interactions; genes are those of the organism named

Repressed targets with strong evidence (1):
- TINAGL1 (tubulointerstitial nephritis antigen like 1): Luciferase reporter assay, qRT-PCR (site ATGAGAAGGATATCATGAAGGA); PMID 35897733
